8 reactions in ModelSEED biochemistry, ordered through shared intermediates.

1. Geranyldiphosphate => PPi + Myrcene
  geranyldiphosphate diphosphate-lyase (myrcene-forming), rxn01471; EC 4.2.3.15
2. Geranyldiphosphate => PPi + Limonene
  geranyl-diphosphate diphosphate-lyase [cyclizing; (4S)-limonene-forming], rxn01473; EC 4.2.3.16
3. Geranyldiphosphate => PPi + alpha-Pinene
  geranyl-diphosphate diphosphate-lyase [cyclizing, (-)-alpha-pinene-forming], rxn04018; EC 4.2.3.119
4. Geranyldiphosphate => PPi + beta-Pinene
  geranyl-diphosphate diphosphate-lyase [cyclizing, (-)-beta-pinene-forming], rxn04019; EC 4.2.3.120
5. Geranyldiphosphate <=> PPi + Tricyclene
  geranyl-diphosphate diphosphate-lyase (cyclizing; tricyclene-forming), rxn16808; EC 4.2.3.105
6. Geranyldiphosphate => PPi + (+)-3-Carene
  geranyl-diphosphate diphosphate-lyase [cyclizing, (+)-car-3-ene-forming], rxn16810; EC 4.2.3.107
7. Geranyldiphosphate <=> PPi + (-)-Comphene
  geranyl-diphosphate diphosphate-lyase [cyclizing, (-)-camphene-forming], rxn16818; EC 4.2.3.117
8. Geranyldiphosphate => PPi + (-)-beta-Phellandrene
  (-)-beta-phellandrene synthase, rxn24055; EC 4.2.3.52

Name of this MetaCyc pathway: oleoresin monoterpene volatiles biosynthesis
Classes: Monoterpenoid Biosynthesis; Terpenoid Biosynthesis; Secondary Metabolite Biosynthesis
Contained in: superpathway of oleoresin turpentine biosynthesis
Contains: 3-carene biosynthesis